Kinetic measurements of one enzymatic reaction
Escherichia coli: acetylornithine deacetylase (EC 3.5.1.16), argE (P23908). Source: Mechanistic analysis of the argE-encoded N-acetylornithine deacetylase (PMID 10684608).
  forward direction; cofactor Co2+; rate law Michaelis-Menten; recombinant; pH 7, 25 °C; concentration(Co2+) 0.0001 M, kcat/Km(N-Acetyl-L-lysine) 9e+04 M^-1 s^-1, concentration(N-Acetyl-L-lysine) 0 to 0.05 M, Km(N-Acetyl-L-lysine) 0.0041 ± 0.0002 M, kcat 370 ± 10 s^-1
Lactococcus lactis subsp. cremoris: aminoacylase (EC 3.5.1.14), Q9AH13. Source: Purification and characterisation of a lactococcal aminoacylase (PMID 12682714).
  forward direction; rate law Michaelis-Menten; recombinant; pH 7, 30 °C; Vmax 0.001913 ± 0.0001167 mol s^-1 g^-1, concentration(unknown compound) 0.02 mg/ml, concentration(N-Acetyl-L-lysine) 0.001 to 0.04 M, Km(N-Acetyl-L-lysine) 0.0067 ± 0.0006 M

Reaction: H2O + N-Acetyl-L-lysine <-> L-Lysine + Acetate (SABIO-RK)